Organism: Clostridiaceae
Source: RegPrecise 3
Regulator type: RNA regulatory element
Genomes: Clostridium sp. SS2/1 (1 genes); Clostridium bolteae ATCC BAA-613 (1 genes); Clostridium sp. L2-50 (1 genes)

Regulated gene orthologs, most conserved first:
- rpsO (SSU ribosomal protein S15p (S13e)): 3 of 3 genomes (CLOSS21_00008, CLOBOL_05362, CLOL250_00091)

Regulog: S15 - Clostridiaceae
Biological process: Ribosome biogenesis
Regulator family: RF00114
